Pathway figure: Eicosanoid biosynthetic pathway
Paper: ANTI-INFLAMMATORY PROPERTIES OF PROSTAGLANDIN E2: DELETION OF MICROSOMAL PROSTAGLANDIN E SYNTHASE-1 EXACERBATES NON-IMMUNE INFLAMMATORY ARTHRITIS IN MICE. Andrey Frolov, et al. Prostaglandins Leukot Essent Fatty Acids. ;89(5):351-358. PMC3897272, F1
Automatic matches of the figure's words to Homo sapiens gene names (unchecked): EGFR, MT-CO2, MT-CO1, C2, LOX, AKR1C3, PTGDS
Automatic matches of the figure's words to Mus musculus gene names (unchecked): Egfr, mt-Co2, mt-Co1, C2, Lox, Ptgds

Caption: Eicosanoid biosynthetic pathway. The plain symbols depict proteins and biosynthetic pathways. The boxed symbols identify ARA and LA as well as their metabolites that were measured in the current study.
